Propanoyl-ACP (cpd36137) in ModelSEED biochemistry

formula C17H30N3O9PR2S, charge 0; SMILES *[NH2+][C@@H](COP(=O)([O-])OCC(C)(C)[C@@H](O)C(=O)NCCC(=O)NCCSC(=O)CC)C(*)=O

Synonyms: a propanoyl-[acp]; a propanoyl-[acyl-carrier protein]

MetaCyc Propanoyl-ACP

Formed in:
- H+ + L-methylmalonyl-CoA + ACP <=> CoA + CO2 + Propanoyl-ACP (rxn57535)
Consumed in:
- H2O + 8 H+ + 9 Malonyl-CoA + Propanoyl-ACP <=> 9 CoA + 9 CO2 + ACP + 3,5,7,9,11,13,15,17,19-nonaoxohenicosanoate (rxn41260)
- H2O + Propanoyl-ACP + leinamycin biosynthesis intermediate 1 <=> H+ + ACP + leinamycin biosynthesis intermediate 2 (rxn57814)